Overview of the plant ethylene signal transduction pathway
Ethylene Exerts Species-Specific and Age-Dependent Control of Photosynthesis. Johan Ceusters, et al. Plant Physiol. 2018 Apr;176(4):2601-2612. PMC5884594, F3

Overview of the plant ethylene signal transduction pathway. Ethylene binds the ethylene receptors (ETR) at the endoplasmic reticulum (ER), resulting in autophosphorylation of the receptor and inactivation of the downstream kinase CTR1. In the absence of ethylene, CTR1 phosphorylates the ER-localized EIN2, directing it for proteasomal degradation by the ETPs(EIN2 TARGETING PROTEINS). When ethylene is present, the EIN2 C-terminal part (EIN2-C) is not phosphorylated and gets cleaved and migrates to the nucleus, where it activates the master transcription factor EIN3 and EILs. In the absence of ethylene, EIN3 and EILs are targeted for proteasomal degradation by the ETHYLENE BINDING FACTOR (EBF). EIN3 and EILs, in turn, activate ethylene response factors (ERFs) or ethylene-responsive genes. The EIN2-C also can interact with the mRNA of selected transcripts, including the 5′ untranslated region of the EBF mRNA, to inhibit translation.
